Pathway: biotin biosynthesis
Organism: Acetivibrio thermocellus (strain ATCC 27405 / DSM 1237 / JCM 9322 / NBRC 103400 / NCIMB 10682 / NRRL B-4536 / VPI 7372) (Clostridium thermocellum)

Class: Cofactor biosynthesis

Member: Malonyl-[acyl-carrier protein] O-methyltransferase, gene bioC (Cthe_0024), UniProt A3DBD7, EC 2.1.1.197
  malonyl-[ACP] + S-adenosyl-L-methionine = malonyl-[ACP] methyl ester + S-adenosyl-L-homocysteine [RHEA:17105]
  Evidence for the pathway: by sequence model
Member: Putative 8-amino-7-oxononanoate synthase, gene bioF (Cthe_0022), UniProt A3DBD5, EC 2.3.1.47
  6-carboxyhexanoyl-[ACP] + L-alanine + H(+) = (8S)-8-amino-7-oxononanoate + holo-[ACP] + CO2 [RHEA:42288]
  Cofactors: pyridoxal 5'-phosphate
  Function: Catalyzes the decarboxylative condensation of pimeloyl-[acyl-carrier protein] and L-alanine to produce 8-amino-7-oxononanoate (AON), [acyl-carrier protein], and carbon dioxide.

Sub-pathway: biotin from 7,8-diaminononanoate
Step 2 of 2: Biotin synthase, gene bioB (Cthe_0020), UniProt A3DBD3, EC 2.8.1.6
  (4R,5S)-dethiobiotin + (sulfur carrier)-SH + 2 reduced [2Fe-2S]-[ferredoxin] + 2 S-adenosyl-L-methionine = (sulfur carrier)-H + biotin + 2 5'-deoxyadenosine + 2 L-methionine + 2 oxidized [2Fe-2S]-[ferredoxin] [RHEA:22060]
  Cofactors: [4Fe-4S] cluster, [2Fe-2S] cluster
  Function: Catalyzes the conversion of dethiobiotin (DTB) to biotin by the insertion of a sulfur atom into dethiobiotin via a radical-based mechanism.
  Evidence for the pathway: by sequence model
